# AUP1
Organism: Homo sapiens
Identifier: Q9Y679
Protein name: Lipid droplet-regulating VLDL assembly factor AUP1

Regulation collected from pathway and interaction resources:
Binding partners, no direction known: ITGA2B [HPRD, Lit-BM-17; PMID 12042322]; UBE2G2 [BioGRID, HINT, HuRI, IntAct, SPIKE; PMID 21127063, 34879065, 17353931, 22119785, 32296183]

Intercellular roles and location: intracellular, peripheral, transmembrane